ADA complex butyrylates histones
Organism: Saccharomyces cerevisiae S288C
Type: Gene Ontology causal activity model
Gene products: CPX-608

Activities:
1. histone butyryltransferase activity, enabled by CPX-608 [direct assay: PMID 34140538]
   part of: peptidyl-lysine butyrylation [PMID 34140538]